Organism: Homo sapiens

Regulation collected from pathway and interaction resources:
- Binding partners, no direction known: GATAD2A [HINT, HuRI, IntAct; PMID 33961781, 32296183]; MBD2 [HPRD, Lit-BM-17; PMID 15456747]; MBD3 [HPRD, Lit-BM-17; PMID 15456747]

Intercellular roles and location: intracellular

Target: MBD3L1
Identifier: Q8WWY6
Protein name: Methyl-CpG-binding domain protein 3-like 1